 biosynthetic gene cluster from Burkholderia thailandensis E264 (MIBiG BGC0002870)

Organism: Burkholderia thailandensis E264 (NCBI taxon 271848)
Biosynthetic class: ribosomal, RiPP (RiPP type Cyptide)
Locus: CP000085, positions 23761-30313. Evidence linking the locus to the compound: Heterologous expression [doi:10.1021/acscentsci.4c00088]
Annotation: completeness partial, quality low, entry retired (Missing compound name).

Paper does not characterize the full structure

References: doi:10.1021/acscentsci.4c00088